aloesone biosynthesis I

Organisms with evidence: Aloe arborescens, Rheum palmatum
Source: MetaCyc

Identifier: PWY-4801
Pathway class: Polyketide Biosynthesis
Expected taxonomic range: Magnoliopsida
Expected taxonomic range: Magnoliopsida
References: PMID 15044020, 8148006, 12226219, 12620338, 7727746, 10426943, 12946402

Summary:
General Background

Polyketide (exclusive of fatty acids) represent a large group of natural products, i.e. secondary metabolites that are widespread in fungi, bacteria and plants [Birch68] [Schroder99] [PMID 12946402]. Polyketides are often involved as intermediates in the formation of a vast variety of secondary metabolites with mixed biosynthetic origin. Polyketide such as chalcone and 6'-deoxychalcone are precursors in the biosynthesis of thousands of biologically important compounds functioning as pigments, anti-pathogens (phytoalexins), UV protectants, signals for the interaction with microorganisms and mediators of fertility [PMID 10426943] [Schroder97].

The entry enzymes of the biosynthesis of polyketides in plants are the polyketide synthases producing the general backbone of compounds who give rise to a large array of natural products representing an amazing degree of structural diversity. The chalcone synthase (CHS) and stilbene synthase (STS) are the most well-known plant polyketide synthases, however there exists a growing superfamily of related proteins referred to as CHS/STS-type proteins [Schroder99]. Depending on the specific polyketide synthase involved very diverse compound classes evolve such as chalcones (flavonoid biosynthesis), stilbenes [PMID 10426943], stilbenecarboxylates [PMID 12620338], benzalacetone [PMID 12226219], pyrone [Eckermann98], C-methylated chalcone [Shen00] and acridone alkaloids [PMID 8148006] [PMID 7727746].

The formation of polyketides resembles the biosynthesis of fatty acids but is different in various aspects. In contrast to fatty acid synthases (FAS) plant polyketide synthases (PKS) are relatively small homodimeric enzymes, which do not use the acyl carrier protein (ACP) as activating agent but utilize acyl-CoA esters directly as substrates [Shen00] [Birch68]. Although the synthesis of chalcone usually does not involve modifications by other proteins the chalcone derivatives reduced at a specific position in the synthesized aromatic ring are frequently found in plants increasing the structural variability of derivatives [Schroder97].

About This Pathway

The polyketide synthase (PKS) involved in the biosynthesis of aloesone represents a novel type of PKSs catalyzing six successive condensations steps with malonyl-CoA and acetyl-CoA as the starter unit. The product is an aromatic heptaketide, aloesone. The aloesone synthase (EC 2.3.1.-) isolated from rhubarb (Rheum palmatum) belongs to the CHS superfamily (PKS type III). The aloesone synthase is a plant-specific, unique enzyme taking up a central function in the biosynthesis of chromones [PMID 15044020].

Reaction steps:
1. acetyl-CoA + 6 malonyl-CoA + 6 H+ => aloesone + 7 coenzyme A + 7 CO2 + H2O (EC 2.3.1.-; RXN-7342)
   enzyme: aloesone synthase, gene not recorded (protein ALS subunit)
   enzyme: aloesone synthase [Rheum palmatum], encoded by ALS

Genes (1): ALS
